MNXR204730: reaction in the MetaNetX namespace

Reaction: (4E)-decenoyl-CoA(4-) + O2 = (2E,4Z)-decadienoyl-CoA + H2O2
Mass and charge balanced.
Compounds:
- (4E)-decenoyl-CoA(4-) (MNXM1105050; chebi:234369), C31H48N7O17P3S, charge -4, SMILES CCCCC/C=C/CCC(=O)SCCNC(=O)CCNC(=O)[C@H](O)C(C)(C)COP(=O)([O-])OP(=O)([O-])OC[C@H]1O[C@@H](N2C=NC3=C2N=CN=C3N)[C@H](O)[C@@H]1OP(=O)([O-])[O-]
- O2 (MNXM735438; chebi:15379), O2, charge 0, SMILES O=O
- (2E,4Z)-decadienoyl-CoA (MNXM1601; chebi:137593), C31H46N7O17P3S, charge -4, SMILES CCCCC/C=C\C=C\C(=O)SCCNC(=O)CCNC(=O)[C@H](O)C(C)(C)COP(=O)([O-])OP(=O)([O-])OC[C@H]1O[C@@H](N2C=NC3=C2N=CN=C3N)[C@H](O)[C@@H]1OP(=O)([O-])[O-]
- H2O2 (MNXM732620; chebi:16240), H2O2, charge 0, SMILES [H]OO[H]

The same reaction in each source database:
- VMH FAOXC101C102x: O2 + 4-decenoylcoa => Hydrogen peroxide + 2,4-decadienoylcoa
- VMH RE3626M: O2 + 4-decenoylcoa => Hydrogen peroxide + 2,4-decadienoylcoa
